Protein complexes predicted from mass spectrometry experiments, hu.MAP 3.0, confidence level 6 of 6 (1 is the highest)
Organism: Homo sapiens

Complex 11477.1: ZNF865, HRC, OC90, ZNF77, ZNF101, ZNF696
Complex 11478.1: DDX60, DNAJC1
Complex 11479.1: TK2, BIRC5, CDCA8, INCENP, AURKC
Complex 11480.1: MDH1, ARL6
Complex 11481.1: FPGT, GDF9, ZNF691
Complex 11482.1: TK2, DKK1, ARHGAP24
Complex 11483.1: ARFIP2, ARFIP1, OR7D2, GIMAP2
Complex 11484.1: TRMT5, TRIT1
Complex 11485.1: PRRT4, PITPNM1, VAPB, MYL4, OSBP, ADCY7, RAB3GAP1, SPEG, DOP1A, MIGA2, RASSF3, SLC22A15, ACBD4, USP33, OSBP2, OSBPL9, OSBPL11, OSBPL10, PITPNM3, PITPNM2, OSBPL2, RAB3GAP2, RASSF1, ARHGEF12, VAPA, USP20
Complex 11486.1: MEIOC, ZNF316, TRIM24, ZNF324, ZNF92, OVGP1, ZNF460, ZNF528, SPIN3, ZNF324B, ZNF550, ZNF764, ZNF714, ZNF251, SMARCAD1, RBAK, ZNF223, TRIM33
Complex 11487.1: NCS1, Q9UBD0
Complex 11488.1: MEI1, GPAT2, MAEL, GAD1, TRPV5
Complex 11489.1: RPS27A, FAM78B, CCDC89, LRRC42
Complex 11490.1: ZNHIT3, TAF1B, PINX1, EPB41L4B
Complex 11491.1: CACNA1D, CHAF1A, CHAF1B, RSF1
Complex 11492.1: CNTN5, ALDH1A2, CA4, OR3A1, USP53, ANKRD33
Complex 11493.1: AP3B1, AP3D1, EPB41L2, EPB41, AP3M2, AP3S2, AP3B2, SCML1, EPB41L3, AP3M1
Complex 11494.1: NAT1, GLRX5, MRRF, TBCB
Complex 11495.1: EPPIN, SRP19, SRP9
Complex 11496.1: TBKBP1, SMTN, HAP1, CFAP184, CEP128, TICRR, ETAA1, SMG5
Complex 11497.1: PNPLA4, ABHD11, PPCS
Complex 11498.1: HECTD2, PARP9, DTX3L
Complex 11499.1: HAS3, SLC11A2, CTXN1, PAQR7, G6PC3, SLC52A2
Complex 11500.1: NFIB, NFIA, NFIX
Complex 11501.1: TCAF2, NPPB, MADCAM1
Complex 11502.1: STK38, MOB2, MOB1A, LATS2
Complex 11504.1: TNFRSF9, CERK, COX16
Complex 11505.1: DMC1, SVIP
Complex 11506.1: PRRT4, PITPNM1, MYL4, RAB3GAP1, RASSF3, SLC22A15, USP33, OSBP2, OSBPL9, OSBPL11, OSBPL10, PITPNM3, PITPNM2, OSBPL2, RAB3GAP2, RASSF1, VAPA
Complex 11507.1: FAAH, ADCY3, CYP19A1, CD200, SLC4A8, SGK3, TM2D1, PCNX3, TMX2
Complex 11508.1: ENC1, ACLY, KLHDC9, KLHL25
Complex 11509.1: HMX2, LHPP, HDHD2, SERTAD1
Complex 11510.1: NID2, LAMA4, B4GALNT3, B4GALNT4, PILRA
Complex 11511.1: HOXB8, GKN2, FAM110D
Complex 11512.1: GXYLT2, BST1, OR8A1, SLC24A3, OR14J1, PRSS21
Complex 11513.1: CHEK2, TP63, CACNG2
Complex 11514.1: DDAH2, HYI, ZNF319
Complex 11515.1: DCUN1D2, BTBD9, USP25
Complex 11516.1: ZNRD2, SELE, DGKQ, ARHGEF5, TNK1, DUSP5, BBS10, SH3RF2, UHRF2, MTG1, TANC1, PIF1, PLEK2, SMARCAL1, DIP2B
Complex 11517.1: RCVRN, SCRN3, DYDC2
